Category: Nasal epithelial cells
Organism: Homo sapiens
Source: UniProt tissue, tissue

Members (9):
1. ACE2, ANO1, CFAP300, CFAP57, DNAAF11, GAS2L2, NPHP1, ODAD1, STARD7